MNXR174163: alpha-N-acetylgalactosaminide alpha-2,6-sialyltransferase

Reaction: CMP + glycano-(2,6-alpha-N-acetylneuraminyl)-(N-acetyl-D-galactosaminyl)-glycoprotein = CMP-N-acetyl-beta-neuraminate + Glycano-1,3-(N-acetyl-alpha-D-galactosaminyl)-glycoprotein
Not balanced or not checked.
EC numbers: 2.4.99.3 (Transferred entry: 2.4.3.3)

The same reaction in each source database:
- ModelSEED rxn17632 (alpha-N-acetylgalactosaminide alpha-2,6-sialyltransferase; 2.4.99.3-RXN.c; CMP-N-acetylneuraminate:glycano-1,3-(N-acetyl-alpha-D-galactosaminyl)-glycoprotein alpha-2,6-N-acetylneuraminyltransferase): CMP-N-acetylneuraminate + Glycano-1,3-(N-acetyl-alpha-D-galactosaminyl)-glycoprotein = CMP + H+ + glycano-(2,6-alpha-N-acetylneuraminyl)-(N-acetyl-D-galactosaminyl)-glycoprotein
